Organism: Staphylococcus carnosus

Sub-pathway: AMP from ADP
Step 1 of 1: Adenylate kinase, gene adk, UniProt P35141, EC 2.7.4.3
  AMP + ATP = 2 ADP [RHEA:12973]
  Location: Cytoplasm
  Evidence for the pathway: by similarity

Pathway: AMP biosynthesis via salvage pathway (purine metabolism) in Staphylococcus carnosus.
